Organism: Homo sapiens

Regulation collected from pathway and interaction resources:
- AR (Androgen receptor) regulates transcription of [this gene product] [HTRIdb; PMID 20610535]
- E2F4 (Transcription factor E2F4) regulates transcription of [this gene product] [HTRIdb; PMID 17531812]

Intercellular roles and location: intracellular, transmembrane

Target: FOXRED1
Identifier: Q96CU9
Protein name: FAD-dependent oxidoreductase domain-containing protein 1